MC2 receptor
Class: G protein-coupled receptor
Family: Melanocortin receptors
Genes: human MC2R; mouse Mc2r; rat Mc2r

Ligands:
1. Endogenous: ACTH [Pomc|Pomc] (agonist, full agonist; pKd 9.8; mouse; PMID 8754753)
2. Approved drug: corticotropin zinc hydroxide (agonist, selective; human)
3. Approved drug: cosyntropin (agonist, selective; human)
4. ACTH-(1-24) (agonist, full agonist; pKd 9.1; mouse; PMID 8754753)
5. [125I]ACTH-(1-24) (agonist, full agonist; human)
6. corticotrophin-releasing hormone [CRH|Crh|Crh] (agonist, selective; human)
7. ACTH-(11-24) (antagonist; pKd 9.0; human; PMID 8754753)
8. ASIP [90-132 (L89Y)] (antagonist, inverse agonist; pIC50 7.3; human; PMID 11705773)
9. CRN04894 (antagonist; pKB 9.5; human; PMID 38628803)
10. CRN04894 (antagonist; pKB 9.6; rat; PMID 38628803)

Rank order of potency: ACTH (Human)
Rank order of potency: ACTH (Mouse)
Rank order of potency: ACTH (Rat)